RHEA:48808: (5S)-hydroxy-(6E,8Z,11Z,14Z)-eicosatetraenoate + AH2 + O2 = (5S,15S)-dihydroxy-(6E,8Z,11Z,13E)-eicosatetraenoate + A + H2O

Left side:
- (5S)-hydroxy-(6E,8Z,11Z,14Z)-eicosatetraenoate [5(S)-HETE(1−)]: CHEBI:90632; formula C20H31O3, charge -1; SMILES CCCCC/C=C\C/C=C\C/C=C\C=C\[C@@H](O)CCCC(=O)[O-]
- AH2 [hydrogen donor]: CHEBI:17499; formula H2R, charge 0; SMILES [H]*[H]
- O2 [dioxygen]: CHEBI:15379; formula O2, charge 0; SMILES O=O
Right side:
- (5S,15S)-dihydroxy-(6E,8Z,11Z,13E)-eicosatetraenoate [5(S),15(S)-DiHETE(1−)]: CHEBI:90813; formula C20H31O4, charge -1; SMILES CCCCC[C@H](O)/C=C/C=C\C/C=C\C=C\[C@@H](O)CCCC(=O)[O-]
- A [hydrogen acceptor]: CHEBI:13193; formula R, charge 0; SMILES *
- H2O [water]: CHEBI:15377; formula H2O, charge 0; SMILES O
Reaction SMILES (left to right): CCCCC/C=C\C/C=C\C/C=C\C=C\[C@@H](O)CCCC(=O)[O-].[H]*[H].O=O>>CCCCC[C@H](O)/C=C/C=C\C/C=C\C=C\[C@@H](O)CCCC(=O)[O-].*.[H]O[H]
Status: approved, chemically balanced.

Enzymes curated in Swiss-Prot (9 proteins, 9 organisms):
- Homo sapiens (Human): PTGS2, Prostaglandin G/H synthase 2 (P35354; physiological direction left-to-right; experimental; PMID:22068350)
- Bos taurus (Bovine): PTGS2, Prostaglandin G/H synthase 2 (O62698; physiological direction left-to-right; by similarity)
- Cavia porcellus (Guinea pig): PTGS2, Prostaglandin G/H synthase 2 (P70682; physiological direction left-to-right; by similarity)
- Equus caballus (Horse): PTGS2, Prostaglandin G/H synthase 2 (O19183; physiological direction left-to-right; by similarity)
- Mus musculus (Mouse): Ptgs2, Prostaglandin G/H synthase 2 (Q05769; physiological direction left-to-right; by similarity)
- Neogale vison (American mink) (Mustela vison): PTGS2, Prostaglandin G/H synthase 2 (O62725; physiological direction left-to-right; by similarity)
- Oryctolagus cuniculus (Rabbit): PTGS2, Prostaglandin G/H synthase 2 (O02768; physiological direction left-to-right; by similarity)
- Ovis aries (Sheep): PTGS2, Prostaglandin G/H synthase 2 (P79208; physiological direction left-to-right; by similarity)
- Rattus norvegicus (Rat): Ptgs2, Prostaglandin G/H synthase 2 (P35355; physiological direction left-to-right; by similarity)

Literature: PMID:22068350
